3-oxoisoapionate-4-phosphate transcarboxylase/hydrolase
KEGG ortholog K01559
Symbol: oiaT
EC: 3.7.1.28

Functional classification
KEGG Orthology (KO) > Not Included in Pathway or Brite > Unclassified: metabolism > Enzymes with EC numbers
Enzymes > 3. Hydrolases > 3.7  Acting on carbon-carbon bonds > 3.7.1  In ketonic substances > 3.7.1.28  3-oxoisoapionate-4-phosphate transcarboxylase/hydrolase

Cross-references
COG: COG1850

References
Carter MS et al. Functional assignment of multiple catabolic pathways for D-apiose. Nat Chem Biol 14:696-705 (2018) doi:10.1038/s41589-018-0067-7
